Possible Homo sapiens genes, matched automatically to the figure's text: LCK, RASGRP1, MTOR, LAT

Caption: PD-1/PD-L1 blockade enhances tumor rejection by activating T cells. (Left) When PD-1/PD-L1 pathway is active, promotes survival of cancer cells via antiapoptotic signals mediated via PD-L1 and inhibits signaling pathways that lead to activation and expansion of T cells that recognize tumor antigens. Together, these events lead to impaired generation of T effector and memory cells and preferentiation differentiation of TEX and TReg cells, which promote tumor tolerance. (Right) Blocking the PD-1/PD-L1 immune checkpoint pathway by anti-PD-1 or anti-PD-L1 antibodies suppresses cancer cell survival and enhances the antitumor responses of T cells, leading to tumor regression and rejection. In contrast to impaired TCR signaling induced by PD-1 engagement, PD-1/PD-L1 blockade causes activation of T cells by increasing PI3K/Akt or Ras/MAPK pathways, promoting differentiation of effector and memory T cells and suppression of TEX and TReg differentiation.
Paper: The PD1:PD-L1/2 Pathway from Discovery to Clinical Implementation. Kankana Bardhan, et al. Front Immunol. 2016;7:550. PMC5149523, Figure 3
Pathway figure: PD-1/PD-L1 blockade enhances tumor rejection by activating T cells
